Gadodiamide hydrate (JAN)
KEGG drug D01645
Also called: Omniscan (TN)

[Properties]
  Formula: C16H26N5O8. Gd. xH2O

[Efficacy]
  Diagnostic aid (contrast medium)

[Classification]
  Anatomical Therapeutic Chemical (ATC) classification > V VARIOUS > V08 CONTRAST MEDIA > V08C MAGNETIC RESONANCE IMAGING CONTRAST MEDIA > V08CA Paramagnetic contrast media > V08CA03 Gadodiamide

[Comment]
  Same as: C13106
  ATC code: V08CA03
  Chemical structure group: DG01184
  Product (DG01184): D01645<US>

[Cross-references]
  CAS: 122795-43-1
  PubChem: 7848708
  ChEBI: 31642
  LigandBox: D01645
